A pathway in Homo sapiens.

Interactions:
- RTK -> PI3K
- PI3K -> AKT1
- AKT1 -| TSC1:TSC2 complex
- AKT1 -> DEPTOR:MLST8:MTOR:RPTOR:AKT1S1 complex
- TSC1:TSC2 complex -| RHEB (PMID 23792563)
- RHEB -> DEPTOR:MLST8:MTOR:RPTOR:AKT1S1 complex (with SQSTM1; PMID 23792563)
- DEPTOR:MLST8:MTOR:RPTOR:AKT1S1 complex -> Cell migration and invasion ([Protein translation]) (dashed line)
- DEPTOR:MLST8:MTOR:RPTOR:AKT1S1 complex -> HIF1A
- DEPTOR:MLST8:MTOR:RPTOR:AKT1S1 complex -> (KCNJ2, EFCAB3, ENPP3, [Cell proliferation], CAMK1, BHLHE41, CDH13, CEP290, KSR1, PGBD5, PLOD2, SSPN, RAPGEF5, ZEB1, TOX2) (dashed line)
- HIF1A -> HIF1A {Ub} (promoted by VHL)
- HIF1A -> HIF1A:HIF1B (ARNT) complex (promoted by HIF1B (ARNT) [nucleus])
- HIF1A {Ub} -> degradation
- HIF1A:HIF1B (ARNT) complex -> HIF1A:HIF1B (ARNT):p300 (EP300):CBP (CREBBP) complex (promoted by (p300 (EP300), CBP (CREBBP)))
- HIF1A:HIF1B (ARNT):p300 (EP300):CBP (CREBBP) complex drives transcription or translation of EGFR [nucleus] (PDGFB and TGFB1,2,3 as targets of HIF1A based on KEGG (http://www.genome.jp/kegg-bin/show_pathway?hsa05211))
- HIF1A:HIF1B (ARNT):p300 (EP300):CBP (CREBBP) complex drives transcription or translation of GLUT1 (SLC2A1) [nucleus] (PDGFB and TGFB1,2,3 as targets of HIF1A based on KEGG (http://www.genome.jp/kegg-bin/show_pathway?hsa05211))
- HIF1A:HIF1B (ARNT):p300 (EP300):CBP (CREBBP) complex drives transcription or translation of (VEGFA, PDGFB) (PDGFB and TGFB1,2,3 as targets of HIF1A based on KEGG (http://www.genome.jp/kegg-bin/show_pathway?hsa05211))
- HIF1A:HIF1B (ARNT):p300 (EP300):CBP (CREBBP) complex drives transcription or translation of PKM2 [nucleus] (PDGFB and TGFB1,2,3 as targets of HIF1A based on KEGG (http://www.genome.jp/kegg-bin/show_pathway?hsa05211))
- EGFR [nucleus] -> (KCNJ2, EFCAB3, ENPP3, [Cell proliferation], CAMK1, BHLHE41, CDH13, CEP290, KSR1, PGBD5, PLOD2, SSPN, RAPGEF5, ZEB1, TOX2) (dashed line)
- GLUT1 (SLC2A1) [nucleus] -> (HK3, [Glycolysis], HK1, HK2, GPI, PFKL, PFKP, PFKM, ALDOA, ALDOB, ALDOC, TPI1, GAPDH, PGK1, PGK2, PGM1, PGM2, ENO1, ENO2, ENO3, PHGDH, PSAT1, PSPH, SHMT1, SHMT2, SDS, SDSL, PKLR, LDHA, LDHB, LDHD, LDHC, PKM) (dashed line)
- PKM2 [nucleus] -> STAT3 {P at Tyr705} [nucleus] (PMID 22306293)
- STAT3 {P at Tyr705} [nucleus] drives transcription or translation of (MAP2K5, HIF1A) (inhibited by PBRM1 [nucleus]; PMID 24058770, 28329682)
- GRB10 {Me} -| PI3K (PMID 23792563)
- AMPK -| (ACACA, ACACB) (PMID 23792563)
- AMPK -> TSC2 (AMPK phosphorylates TSC2 (https://www.ncbi.nlm.nih.gov/pmc/articles/PMC2735030/); PMID 23792563)
- (ACACA, ACACB) -> (FASN, [Fatty acid synthesis], ACLY, MDH1, ME1)
- Glucose -> MIR21 {Me} (PMID 21613227)
- MIR21 {Me} -| PTEN (PMID 23792563)
- PTEN -| PI3K
- (PT-2385, ARO-HIF2, Belzutifan) -| HIF1A
- VEGFA [nucleus] -> (PDGFRA, FLT1, [Angiogenesis], PDGFRB, KDR) (dashed line)
- PDGFB [nucleus] -> (PDGFRA, FLT1, [Angiogenesis], PDGFRB, KDR) (dashed line; http://www.genome.jp/kegg-bin/show_pathway?hsa05211)
- HIF1A [nucleus] -> HIF1A (PMID 24058770)
- H3 {Me at K9, Me at K36} [nucleus] => H3 [nucleus] (promoted by (SETD2, KDM5C))
- H3 [nucleus] -> Genomic instability and aneuploidy Deficiency of DNA mismatch repair system [nucleus] (dashed line)
- H2 {Ub at K119} [nucleus] => H2 [nucleus] (promoted by (PBRM1, BAP1))
- H2 [nucleus] -> Genomic instability and aneuploidy Deficiency of DNA mismatch repair system [nucleus] (dashed line)

Genes and proteins (84): DEPTOR, ACACA, KCNJ2, EFCAB3, FASN, ENPP3, HK3, PDGFRA, FLT1, MAP2K5, STAT3, EGFR, CAMK1, AKT1, MLST8, SQSTM1, MTOR, RPTOR, TSC1, EP300, GRB10, MIR21, PTEN, SLC2A1, VEGFA, RHEB, VHL, HIF1A, ARNT, PBRM1, SETD2, BAP1, KDM5C, TSC2, PDGFB, CREBBP, AKT1S1, ACACB, ACLY, MDH1, ME1, HK1, HK2, GPI, PFKL, PFKP, PFKM, ALDOA, ALDOB, ALDOC, TPI1, GAPDH, PGK1, PGK2, PGM1, PGM2, ENO1, ENO2, ENO3, PHGDH, PSAT1, PSPH, SHMT1, SHMT2, SDS, SDSL, PKLR, LDHA, LDHB, LDHD, LDHC, PKM, PDGFRB, KDR, BHLHE41, CDH13, CEP290, KSR1, PGBD5, PLOD2, SSPN, RAPGEF5, ZEB1, TOX2

Metabolites: PT-2385, Glucose, ARO-HIF2, Belzutifan

Pathway name: Clear cell renal cell carcinoma pathways
Organism: Homo sapiens. WikiPathways WP4018.
Classified as: kidney proximal convoluted tubule epithelial cell; signaling pathway; kidney cell; clear cell renal cell carcinoma

Inactivation of VHL due to mutation or DNA methylation is an early event in ccRCC that leads to accumulation of the transcription factor HIF-α, which dimerizes with HIF-β and translocates to the nucleus. The resulting HIF-α–HIF-β-induced up-regulation of downstream genes promotes cell proliferation, glucose uptake, glycolysis, and angiogenesis. 

Mutations in chromatin remodelers and histone modifiers including PBRM1, SETD2, BAP1 and KDM5C lead to global abnormal gene expression patterns, and deficiency in DNA repair, which contributes to genomic instability. 

Activation of PI3K–mTOR signaling promotes cell proliferation and tumor aggression, and increases translation of HIF-α, leading to enhanced HIF-α-mediated gene expression. The proposed development pattern of ccRCC is based on tumor evolution analyses and current understanding of genomic variation.

Description adapted from "Precision medicine from the renal cancer genome", Riazalhosseini and Lathrop.

Additional sources of information:
mTORC1 complex is based on Wikipedia. PDGFB and TGFB as targets of HIF1A based on KEGG. 
Phosphorylation sites were added based on information from PhosphoSitePlus (R), www.phosphosite.org.

Linked pathways: Fatty acid synthesis; Cell proliferation; Glycolysis; Protein translation; Angiogenesis
Diagram labels: Activation of PI3K-mTOR pathway; Proteasome degradation; Nucleus; Malfunction of epigenetic machinery
Literature for components:
- PT-2385: PMID 40677703
- ARO-HIF2: PMID 40677703
- Belzutifan: PMID 40677703
- PDGFB: PMID 40677703
References:
- (2013) Comprehensive molecular characterization of clear cell renal cell carcinoma. Nature. PMID 23792563
- Nargund AM et al. (2017) The SWI/SNF Protein PBRM1 Restrains VHL-Loss-Driven Clear Cell Renal Cell Carcinoma. Cell Rep. PMID 28329682
- Demaria M et al. (2012) PKM2, STAT3 and HIF-1α: The Warburg's vicious circle. JAKSTAT. PMID 24058770
- Riazalhosseini Y et al. (2016) Precision medicine from the renal cancer genome. Nat Rev Nephrol. PMID 27694978
- Gao X et al. (2012) Pyruvate kinase M2 regulates gene transcription by acting as a protein kinase. Mol Cell. PMID 22306293
- Hornbeck PV et al. (2015) PhosphoSitePlus, 2014: mutations, PTMs and recalibrations. Nucleic Acids Res. PMID 25514926
- Von Roemeling CA et al. (2014) Functional genomics identifies novel genes essential for clear cell renal cell carcinoma tumor cell proliferation and migration. Oncotarget. PMID 24979721
- Wang B et al. (2025) Advances in immunotherapy and targeted therapy for advanced clear-cell renal cell carcinoma: current strategies and future directions. Front Immunol. PMID 40677703
- Dey N et al. (2011) MicroRNA-21 orchestrates high glucose-induced signals to TOR complex 1, resulting in renal cell pathology in diabetes. J Biol Chem. PMID 21613227